regulation of hematopoietic stem cell proliferation enabled by slc20a1b Drer
GO-CAM causal activity model. Organism: Danio rerio.
Gene products: slc20a1b

Activities:
1. activity of slc20a1b [mutant phenotype: PMID 33751369]
   is causally upstream of or within regulation of hematopoietic stem cell proliferation [mutant phenotype: PMID 33751369]